MNXR166518: succinate dehydrogenase

Reaction: a menaquinone (MNXM1088960) + succinate (MNXM25) = a menaquinol (MNXM1088961) + fumarate (MNXM737340)
Not balanced or not checked.
Compounds:
- a menaquinone (MNXM1088960; rheaP:9537)
- succinate (MNXM25; chebi:30031), C4H4O4, charge -2, SMILES O=C([O-])CCC(=O)[O-]
- a menaquinol (MNXM1088961; rheaP:9539)
- fumarate (MNXM737340; chebi:29806), C4H2O4, charge -2, SMILES O=C([O-])/C=C/C(=O)[O-]
EC numbers: 1.3.5.1 (succinate dehydrogenase)

The same reaction in each source database:
- Rhea 27834: a menaquinone + succinate = a menaquinol + fumarate
